Organism: Homo sapiens

Regulation collected from pathway and interaction resources:
ADAM10 (Disintegrin and metalloproteinase domain-containing protein 10) acts on [this gene product] [CellTalkDB, Cellinker, IntAct; PMID 30013551, 23035126, 23091066, 26686862]
FOXP3 (Forkhead box protein P3) regulates transcription of [this gene product] [HTRIdb; PMID 20554955]

Intercellular roles and location: adhesion, cell adhesion, cell surface, extracellular, intracellular, plasma membrane, plasma membrane transmembrane, transmembrane

Target: TSPAN14
Identifier: Q8NG11
Protein name: Tetraspanin-14